# reticulocalbin-3
KEGG ortholog K23900
Symbol: RCN3

Functional classification
KEGG Orthology (KO) > Brite Hierarchies > Protein families: signaling and cellular processes > Domain-containing proteins not elsewhere classified
Domain-containing proteins not elsewhere classified > EF-hand domain-containing proteins > CREC family proteins

Genes in model organisms
Homo sapiens (human): RCN3
Mus musculus (house mouse): Rcn3
Rattus norvegicus (rat): Rcn3
Danio rerio (zebrafish): rcn3

References
Tsuji A et al. A proteomic approach reveals transient association of reticulocalbin-3, a novel member of the CREC family, with the precursor of subtilisin-like proprotein convertase, PACE4. Biochem J 396:51-9 (2006) doi:10.1042/BJ20051524
